MNXR102973: Phospholipase A1 (phosphatidate, n-C18:1) (periplasm)

Reaction: (9Z)-octadecenoate + 2-octadec-11-enoyl-sn-glycerol 3-phosphate = 1,2-dioctadec-11-enoyl-sn-glycerol 3-phosphate + H2O
Not balanced or not checked.

The same reaction in each source database:
- BiGG PLIPA1A181pp (Phospholipase A1 (phosphatidate, n-C18:1) (periplasm)): 2-octadec-11-enoyl-sn-glycerol 3-phosphate + Octadecenoate (n-C18:1) = H2O H2O + 1,2-dioctadec-11-enoyl-sn-glycerol 3-phosphate
